Organism: Mus musculus

Ligands in cell-cell communication lists:
- Plau (Urokinase-type plasminogen activator): listed by Baccin 2020, Cain 2020, LIANA mouse consensus, OmniPath ligrecextra, Skelly 2018; secreted ligand; curators' verdict: correct; PMID 10962009
- Spint1 (Kunitz-type protease inhibitor 1): listed by Cain 2020, CellTalkDB, LIANA mouse consensus, OmniPath ligrecextra, Skelly 2018; PMID 21840293, 16713569, 10373425, 23443661
- Hgf (Hepatocyte growth factor): listed by Baccin 2020, LIANA mouse consensus, OmniPath ligrecextra, Skelly 2018; GrowthFactor; secreted ligand; curators' verdict: not expressed; PMID 10962009, 12372819
- Met (Hepatocyte growth factor receptor): listed by Cain 2020

Receptor: St14
Protein name: Suppressor of tumorigenicity 14 protein homolog